Organism: Homo sapiens
Source: DisGeNet, disease

Members (3):
- MSX1, TGFA, TGFB3

Category: Nonsyndromic Deafness